5-(4-ethylbenzylidene)-2-thioxothiazolidin-4-one
Mus musculus, Comparative Toxicogenomics Database, MeSH C524814

5-(4-ethylbenzylidene)-2-thioxothiazolidin-4-one results in decreased activity of protein:
- Myc (PMID 22403396)

Interactions in context:
- [5-(4-ethylbenzylidene)-2-thioxothiazolidin-4-one results in decreased activity of MYC protein] inhibits the reaction [Progesterone results in increased expression of RRM2 mRNA] (PMID 22403396)
- 5-(4-ethylbenzylidene)-2-thioxothiazolidin-4-one inhibits the reaction [cytotoxic necrotizing factor type 1 results in increased expression of RHOB mRNA] (PMID 23732113)
- 5-(4-ethylbenzylidene)-2-thioxothiazolidin-4-one inhibits the reaction [cytotoxic necrotizing factor type 1 results in increased expression of RHOB protein] (PMID 23732113)
- 5-(4-ethylbenzylidene)-2-thioxothiazolidin-4-one inhibits the reaction [Progesterone results in increased expression of RRM2 mRNA] (PMID 22403396)
- 5-(4-ethylbenzylidene)-2-thioxothiazolidin-4-one inhibits the reaction [Progesterone results in increased expression of RRM2 protein] (PMID 22403396)
- 5-(4-ethylbenzylidene)-2-thioxothiazolidin-4-one promotes the reaction [7-hydroxystaurosporine inhibits the reaction [Progesterone results in increased expression of RRM2 mRNA]] (PMID 22403396)

Effects on cell and tissue processes:
- 5-(4-ethylbenzylidene)-2-thioxothiazolidin-4-one results in increased positive regulation of retinoic acid receptor signaling pathway, in Embryo, Mammalian, Fibroblasts, Cell Line (PMID 26820057)
